SynGO synapse annotation of Shank1
GO-CAM causal activity model. Organism: Mus musculus.
Rationale: Figure 2. Altered composition of PSD fractions in Shank1 mutant mice. Literal: "One-dimensional SDSPAGE (Fig. 2A) and two-dimensional gel electrophoresis (data not shown) of purified PSDs revealed no obvious change in the overall protein patterns. By immunoblotting, the Shank1-specific 1356 antibody confirmed the absence of Shank1 protein in the PSD fraction of Shank1 knock-out brains (Fig. 2B, top left). The pan-Shank 3856 antibody showed aprox 40% reduction in total Shank immunoreactivity in PSDs from Shank1-/- mice (Fig. 2B,C). Interestingly, the aprox 240 kDa Shank1 protein is more prominent in the PSD preparation compared with crude membrane extracts [compare "Shank (total)" in Figs. 1E, 2B], suggesting that Shank1 may be more highly enriched in the PSD than Shank2/3. A variety of glutamate receptors, scaffold proteins, and signaling molecules were measured by quantitative immunoblotting (Fig. 2B,C). In Shank1-mutant PSDs, there was a significant reduction of GKAP (aprox 30%). In addition, the level of Homer1b/c showed a modest but significant decrease (aprox 20%). Thus, the levels of two scaffold/adaptor proteins that bind directly to Shank were reduced in Shank1-deficient PSDs. In the same preparations, we detected no significant difference in the abundance of many other proteins that are known to be associated with synapses or the PSD, including NMDA, AMPA, and metabotropic glutamate receptors PSD-95 and GRIP (Fig. 2B,C). Also unchanged were the PSD levels of β-PIX and cortactin, actin regulatory proteins that can interact directly with Shank but that are not highly enriched in the PSD (Naisbitt et al., 1999; Park et al., 2003). Figure 3B, C. Altered immunostaining of PSD proteins in Shank1-deficient neurons Literal: "We then performed immunocytochemistry to examine the distribution of synaptic proteins in dissociated hippocampal neurons cultured from individual wild-type or Shank1-/- mouse embryos." "In line with the biochemical results, there was also a significant decrease in the density of GKAP puncta in Shank1-deficient neurons (Fig. 3B,C)." Figure 4. Smaller dendritic spines and thinner PSDs in Shank1 mutant mice. To examine the in vivo role of Shank1 in spine morphology, we performed blinded quantitative analysis of the number and size of dendritic spines in adult wild-type and Shank1-/- mice (Fig. 4A). We focused on apical dendrites of CA1 pyramidal neurons of hippocampus, where synapse morphology and plasticity have been studied extensively. Mean spine density showed a slight decrease in Shank1 knock-out mice (Fig. 4B). Cumulative frequency plots of spine length (Fig. 4C) and spine head width (Fig. 4D) revealed a highly significant shift toward smaller spine size. Although the absolute differences are small, possibly related to the presence of the remaining Shank isoforms, these data affirm that Shank1 is important for spine growth or maintenance in vivo." "We next examined the ultrastructure of synapses, analyzing thin-section electron microscopic (EM) micrographs from wild-type and Shank1-/- mouse brains (Fig. 4E). In hippocampal CA1 region, the mean PSD thickness of Shank1-/- synapses was significantly reduced relative to wild type, and cumulative frequency graphs revealed a roughly parallel shift across the range of PSD thickness (Fig. 4G). However, the cumulative frequency distribution showed that Shank1 mutant synapses suffered primarily a loss of the largest PSDs relative to wild type (Fig. 4F). Indeed, PSD length among the largest quartile of CA1 synapses measured per animal was significantly decreased in Shank1 mutants. These data suggest that although Shank1 is not required for synapse formation, it may be critical for the development and/or maintenance of the largest subset of PSDs and synapses in particular." Figure 5. Decreased synaptic strength in Shank1 mutant mice. Literal: " We investigated excitatory synaptic transmission at the Schaffer collateral/commissural-CA1 synapse in acute hippocampal slices from wild-type and Shank1-/- mice (3-5 weeks of age). First, we examined synaptic transmission in Shank1-/- mice by measuring AMPA receptor-mediated field EPSPs in the stratum radiatum using extracellular recording techniques (Fig. 5A). The input- output curve for Shank1-/- mice was significantly shifted downward compared with wild type, especially at high stimulus intensities, demonstrating that Shank1 deficiency reduces basal synaptic transmission." "we examined the amplitudes and frequencies of the AMPARmediated mEPSCs (Fig. 5B). There was no significant difference in the average mEPSC amplitude between wild-type and Shank1-/- mice. However, the frequency of the mEPSC from Shank1-/- mutants was significantly reduced, suggesting that decreased basal transmission is primarily caused by a reduction in the number of functional synapses.". Experimental description: Knock out mouse for Shank1 was used: Literal from M&M: "Generation of Shank1 knock-out mice. To construct the Shank1 targeting vector, a 14 kb EcoR1-BamH1 Shank1 genomic fragment was cloned into pBluescript II SK vector. A 2 kbBstXIHindIII fragment containing exons 14 and 15 encoding almost the entire PDZ domain was then replaced by the PGK-neo cassette in the same transcriptional orientation as Shank1."
Gene products: Shank1

Annotated activities:
1. activity of Shank1 [cell fractionation, cell-based assay, confocal microscopy, electron microscopy, electrophysiology assay, knockout, qualitative western immunoblotting: PMID 18272690]
   part of: modulation of chemical synaptic transmission (occurs in Schaffer collateral - CA1 synapse) [PMID 18272690]

2. activity of Shank1 [cell fractionation, cell-based assay, confocal microscopy, electron microscopy, electrophysiology assay, knockout, qualitative western immunoblotting: PMID 18272690]
   part of: modulation of chemical synaptic transmission (occurs in glutamatergic synapse (part of hippocampal formation)) [PMID 18272690]